Text mining of the figure suggests these Homo sapiens genes: WNT3A, WNT10B, LRP6, LRP5, CTNNB1, DKK1

Caption: Wnt/β‐catenin signaling regulates alveolar bone remodeling in response to mechanical stimuli. (A) Alveolar bone undergoes rapid and dynamic remodeling due to its specialized microstructure and sensitivity to mechanical forces. Mechanical stimulation activates Wnt signaling, with Wnt ligands (such as Wnt3a and Wnt10b) binding to Frizzled receptors and LRP5/6 co‐receptors, thereby preventing degradation of β‐catenin. (B) Stabilized β‐catenin accumulates and translocates into the nucleus, where it promotes transcription of osteogenic genes, enhances osteoblast differentiation, and suppresses osteoclast activity. Conversely, Wnt signaling inhibitors such as sclerostin and Dkk1 bind to Frizzled and LRP5/6, leading to β‐catenin phosphorylation and degradation. Overall, the Wnt/β‐catenin pathway is central to maintaining alveolar bone homeostasis. It enables adaptive remodeling in response to mechanical (occlusal) forces, balancing bone formation and resorption and helping preserve periodontal integrity
Paper: The Role of Wnt Signaling in Age‐Related Alveolar Bone Loss and Regeneration. Hsiao H. Sung, et al. J Periodontal Res. 2026 Feb 04;61(3). PMC13140785, F2
Pathway figure: Wnt/B‐catenin signaling regulates alveolar bone remodeling in response to mechanical stimuli
